Regulator: XRCC6 (X-ray repair cross complementing 6)
Species: Homo sapiens
Database: CollecTRI2
Regulator class: candidate transcription cofactor
Content: signed links from curated resources and from text mining of abstracts (ExTRI2); counts in brackets are statements of an increase or a decrease

Activated targets (17):
- PUF60 (poly(U) binding splicing factor 60): ExTRI2; PMID 24811221
- XRCC5 (X-ray repair cross complementing 5): ExTRI2 (3 up, 1 down); PMID 21160137, 20423515, 20148697, 20047046
- IFNA1 (interferon alpha 1): ExTRI2; PMID 28821586, 33548066
- ATM (ATM serine/threonine kinase): ExTRI2; PMID 36769109
- SLC38A2 (solute carrier family 38 member 2): ExTRI2; PMID 25056967
- WRN (WRN RecQ like helicase): ExTRI2; PMID 12177300
- APOC4 (apolipoprotein C4): ExTRI2; PMID 18809223
- PRKDC (protein kinase, DNA-activated, catalytic subunit): ExTRI2 (8 up, 1 down); PMID 34878919, 36769109, 20047046, 10692474, 33289702, 9837719, 9362500, 17234773 and 3 more
- BDNF (brain derived neurotrophic factor): ExTRI2; PMID 25198921
- SRC (SRC proto-oncogene, non-receptor tyrosine kinase): ExTRI2 (2 up, 0 down); PMID 27998981
- XRCC4 (X-ray repair cross complementing 4): ExTRI2; PMID 33289702, 21820429
- NHEJ1 (non-homologous end joining factor 1): ExTRI2; PMID 33289702, 21820429
- IFNL1 (interferon lambda 1): ExTRI2 (6 up, 0 down); PMID 33548066, 28720717, 21398614
- LIG4 (DNA ligase 4): ExTRI2; PMID 33289702
- JUN (Jun proto-oncogene, AP-1 transcription factor subunit): ExTRI2 (2 up, 0 down); PMID 18690718
- IFNB1 (interferon beta 1): ExTRI2; PMID 33548066
- TP53 (tumor protein p53): ExTRI2; PMID 31765243

Repressed targets (23):
- ATF4 (activating transcription factor 4): ExTRI2; PMID 23247197
- AURKC (aurora kinase C): ExTRI2; PMID 27849008
- BAX (BCL2 associated X, apoptosis regulator): ExTRI2 (4 up, 10 down); PMID 18362350, 25695595, 25811803, 24563225, 26913518, 19826407, 30935057, 21047780 and 4 more
- CASP8 (caspase 8): ExTRI2; PMID 15205359
- CCND1 (cyclin D1): ExTRI2 (0 up, 2 down); PMID 18506893, 23752193
- CDKN1A (cyclin dependent kinase inhibitor 1A): ExTRI2 (0 up, 2 down); PMID 30423138, 17662272
- CDKN1B (cyclin dependent kinase inhibitor 1B): ExTRI2 (1 up, 3 down); PMID 20570964, 26797321, 24811221
- CFLAR (CASP8 and FADD like apoptosis regulator): ExTRI2 (2 up, 3 down); PMID 23247197, 30935057
- CYBB (cytochrome b-245 beta chain): ExTRI2; PMID 33637687
- DCTN6 (dynactin subunit 6): ExTRI2; PMID 26797321
- DDIT3 (DNA damage inducible transcript 3): ExTRI2; PMID 23247197
- ELF3 (E74 like ETS transcription factor 3): ExTRI2; PMID 15075319
- HSPA1B (heat shock protein family A (Hsp70) member 1B): ExTRI2 (0 up, 3 down); PMID 8955709, 12810658, 23457046
- HSPA4 (heat shock protein family A (Hsp70) member 4): ExTRI2; PMID 8668197
- HSPA7 (heat shock protein family A (Hsp70) member 7 (pseudogene)): ExTRI2 (0 up, 2 down); PMID 11162511
- HSPA8 (heat shock protein family A (Hsp70) member 8): ExTRI2; PMID 18378183
- HSPA9 (heat shock protein family A (Hsp70) member 9): ExTRI2; PMID 12648511
- HSPD1 (heat shock protein family D (Hsp60) member 1): ExTRI2; PMID 12648511
- MCL1 (MCL1 apoptosis regulator, BCL2 family member): ExTRI2 (1 up, 1 down); PMID 24769731
- MYC (MYC proto-oncogene, bHLH transcription factor): ExTRI2; PMID 23247197
- PCNA (proliferating cell nuclear antigen): ExTRI2; PMID 18506893
- TGFB1 (transforming growth factor beta 1): ExTRI2; PMID 33359362
- TNFRSF10B (TNF receptor superfamily member 10b): ExTRI2 (1 up, 2 down); PMID 23247197

Targets with no sign in the literature, given a positive sign by the database's default rules (16):
- TCF7L2 (transcription factor 7 like 2): ExTRI2; PMID 17283121
- ABL1 (ABL proto-oncogene 1, non-receptor tyrosine kinase): ExTRI2; PMID 27384990
- IL2 (interleukin 2): ExTRI2; PMID 17389650
- GYPB (glycophorin B (MNS blood group)): ExTRI2; PMID 10548509
- MACROD1 (mono-ADP ribosylhydrolase 1): ExTRI2; PMID 25735744
- CTNNB1 (catenin beta 1): ExTRI2; PMID 23474484, 17283121
- VIM (vimentin): TFactS
- NRBF2 (nuclear receptor binding factor 2): ExTRI2; PMID 35712081
- QRSL1 (glutaminyl-tRNA amidotransferase subunit QRSL1): ExTRI2; PMID 10075997
- KLK3 (kallikrein related peptidase 3): ExTRI2; PMID 27465041
- S100A9 (S100 calcium binding protein A9): ExTRI2; PMID 17187679
- IGHD (immunoglobulin heavy constant delta): ExTRI2; PMID 20133803
- ERBB2 (erb-b2 receptor tyrosine kinase 2): ExTRI2, TRRUST; PMID 22899247, 19906305
- KRAS (KRas proto-oncogene, GTPase): ExTRI2; PMID 18776302
- SIRT1 (sirtuin 1): ExTRI2; PMID 24356447
- CD40 (CD40 molecule): TRRUST; PMID 17031478
